MNXR160071: Short O-antigen polysaccharide consisting of 15 repeat units group O:62 to lipopolysaccharide ligase

Reaction: Periplasmic lipopolysaccharide group O:62 with a short O antigen polysaccharide + undecaprenyl diphosphate = Periplasmic O antigen group O:62 polysaccharide with a short chain length (15 repeat units) + Core oligosaccharide lipid A
Not balanced or not checked.
Compounds:
- Periplasmic lipopolysaccharide group O:62 with a short O antigen polysaccharide (MNXM1092182; biggM:LPS62_ST)
- undecaprenyl diphosphate (MNXM1364680; chebi:53042), C55H92O7P2, charge 0, SMILES CC(C)=CCCC(C)=CCCC(C)=CCCC(C)=CCCC(C)=CCCC(C)=CCCC(C)=CCCC(C)=CCCC(C)=CCCC(C)=CCCC(C)=CCOP(=O)(O)OP(=O)(O)O
- Periplasmic O antigen group O:62 polysaccharide with a short chain length (15 repeat units) (MNXM1092390; biggM:OA62_ST)
- Core oligosaccharide lipid A (MNXM47647; biggM:colipa), C176H307N2O100P4, charge -7, SMILES CCCCCCCCCCCCCC(=O)OC(CCCCCCCCCCC)CC(=O)OC1C(NC(=O)CC(CCCCCCCCCCC)OC(=O)CCCCCCCCCCC)C(OCC2OC(OP(=O)([O-])O)C(NC(=O)CC(O)CCCCCCCCCCC)C(OC(=O)CC(O)CCCCCCCCCCC)C2O)OC(COC2(C(=O)[O-])CC(OC3(C(=O)[O-])CC(OC4(C(=O)[O-])CC(O)C(O)C(C(O)CO)O4)C(OC4OC(C)C(O)C(O)C4O)C(C(O)CO)O3)C(OC3OC(C(O)CO)C(OP(=O)([O-])O)C(OC4OC(C(O)COC5OC(C(O)CO)C(O)C(O)C5O)C(OP(=O)([O-])O)C(OC5OC(COC6OC(CO)C(O)C(O)C6O)C(O)C(OC6OC(CO)C(O)C(O)C6OC6OC(COC7OC(C(O)CO)C(O)C(O)C7O)C(O)C(O)C6O)C5O)C4O)C3O)C(C(O)CO)O2)C1OP(=O)([O-])O

The same reaction in each source database:
- BiGG OA62LST (Short O-antigen polysaccharide consisting of 15 repeat units group O:62 to lipopolysaccharide ligase): H+ + Undecaprenyl diphosphate + Periplasmic lipopolysaccharide group O:62 with a short O antigen polysaccharide = Core oligosaccharide lipid A + Periplasmic O antigen group O:62 polysaccharide with a short chain length (15 repeat units)
